ZFYVE28 (Homo sapiens): relations recorded in Comparative Toxicogenomics Database
Pathway Commons computed the links between genes from records about chemicals. Many just mean that two genes share a chemical or a treatment in the cited papers.

ZFYVE28 has its expression controlled by INS [PMID 28628672]; TGFB1 [PMID 30165855].
ZFYVE28 is affected by 17beta-estradiol [PMID 30165855]; 3-isobutyl-1-methyl-7H-xanthine [PMID 28628672]; 4,4'-sulfonyldiphenol [PMID 31601247]; 5-aza-2'-deoxycytidine [PMID 21095227]; Aflatoxin B2 alpha [PMID 30157460]; Arsenic [PMID 25304211]; FR900359 [PMID 37730182]; N(alpha)-methyl-L-tryptophan [PMID 31054353]; Resveratrol [PMID 23557933]; aflatoxin B1 [PMID 30157460]; benzo[a]pyrene [PMID 20064835, 27901495, 30157460]; benzo[e]pyrene [PMID 30157460]; bisphenol A [PMID 31601247]; bisphenol F [PMID 28628672]; cadmium atom [PMID 35301059]; cisplatin [PMID 27392435]; dexamethasone [PMID 28628672]; fulvestrant [PMID 31601247]; gold molecular entity [PMID 34973136]; indometacin [PMID 28628672]; methapyrilene [PMID 30157460]; methylmercury chloride [PMID 28001369]; nickel atom [PMID 25583101]; perfluorohexanesulfonic acid [PMID 25812627, 37995155]; perfluorononanoic acid [PMID 25812627].
ZFYVE28 is affected by perfluorooctane-1-sulfonic acid [PMID 25812627]; perfluorooctanoic acid [PMID 25812627]; propanal [PMID 26079696]; silicon dioxide [PMID 25895662]; sodium arsenite [PMID 29301061]; sunitinib [PMID 31533062]; valproic acid [PMID 29154799].